Meloxicam
Ovis aries, Comparative Toxicogenomics Database, MeSH D000077239

Meloxicam results in decreased expression of mRNA:
- CST3, GRP, HSD11B1, IGFBP1, ISG15, LGALS15, PTGER4, PTGES, RSAD2 (PMID 21270428)
- CTSV, CXCL14, SLC2A1, SLC5A1, SLC5A11, SLC7A2 (PMID 23264615)

Meloxicam results in increased expression of mRNA:
- HSD11B2 (PMID 22205698)
- OXTR (PMID 21270428)

Meloxicam results in decreased activity of protein:
- HSD11B1 (PMID 22205698)

Interactions in context:
- Meloxicam inhibits the reaction [Hydrocortisone results in increased expression of CXCL10 mRNA] (PMID 23264615)
- Meloxicam inhibits the reaction [IFNE protein results in increased expression of FGF2 mRNA] (PMID 21270428)
- Meloxicam inhibits the reaction [IFNE protein results in increased expression of H6PD mRNA] (PMID 22205698)
- Meloxicam inhibits the reaction [IFNE protein results in decreased expression of HPGD mRNA] (PMID 21270428)
- Meloxicam inhibits the reaction [Hydrocortisone results in increased activity of HSD11B1 protein] (PMID 23264615)
- Meloxicam inhibits the reaction [Hydrocortisone results in increased expression of HSD11B1 mRNA] (PMID 23264615)
- Meloxicam inhibits the reaction [IFNE protein results in increased activity of HSD11B1 protein] (PMID 22205698)
- Meloxicam inhibits the reaction [IFNE protein results in increased expression of HSD11B1 mRNA] (PMID 22205698)
- [IFNE protein co-treated with Meloxicam] results in increased expression of HSD11B2 mRNA (PMID 22205698)
- Meloxicam inhibits the reaction [IFNE protein results in decreased expression of PTGER4 mRNA] (PMID 21270428)
- Meloxicam inhibits the reaction [IFNE protein results in decreased expression of PTGFR mRNA] (PMID 21270428)
- Meloxicam inhibits the reaction [IFNE protein results in increased expression of ISG15 mRNA] (PMID 21270428)
- Meloxicam inhibits the reaction [IFNE protein results in increased expression of RSAD2 mRNA] (PMID 21270428)
- Meloxicam inhibits the reaction [Hydrocortisone promotes the reaction [PTGS2 protein results in increased chemical synthesis of Prostaglandins]] (PMID 23264615)
